MNXR162117: Phospholipase D (16:1(9Z)/20:5(5Z,8Z,11Z,14Z,17Z)) (phosphatidylcholine)

Reaction: 1-9-hexadecenoyl-2-5,8,11,14,17-eicosapentaenoyl-sn-glycerol-3-phosphate + choline = Phosphatidylcholine(16:1(9Z)/20:5(5Z,8Z,11Z,14Z,17Z)) + H2O
Not balanced or not checked.
Compounds:
- 1-9-hexadecenoyl-2-5,8,11,14,17-eicosapentaenoyl-sn-glycerol-3-phosphate (MNXM1093541; biggM:pa1619Z205n3)
- choline (MNXM90; chebi:15354), C5H14NO, charge 1, SMILES C[N+](C)(C)CCO
- Phosphatidylcholine(16:1(9Z)/20:5(5Z,8Z,11Z,14Z,17Z)) (MNXM1093744; biggM:pc1619Z205n3)
- H2O (WATER; mnx:WATER), H2O, charge 0, SMILES [H]O[H]

The same reaction in each source database:
- BiGG PLDPC_HDE_EPA_c (Phospholipase D (16:1(9Z)/20:5(5Z,8Z,11Z,14Z,17Z)) (phosphatidylcholine)): Choline C5H14NO + H+ + 1-9-hexadecenoyl-2-5,8,11,14,17-eicosapentaenoyl-sn-glycerol-3-phosphate = H2O H2O + Phosphatidylcholine(16:1(9Z)/20:5(5Z,8Z,11Z,14Z,17Z))
